Reaction: diphosphate + (3S)-(+)-asterisca-2(9),6-diene = (2E,6E)-farnesyl diphosphate
Mass and charge balanced.
Compounds:
- diphosphate (MNXM11; chebi:33019), HO7P2, charge -3, SMILES [H]OP(=O)([O-])OP(=O)([O-])[O-]
- (3S)-(+)-asterisca-2(9),6-diene (MNXM745306; chebi:137531), C15H24, charge 0, SMILES C/C1=C/CC[C@H](C)C2=C(C1)CC(C)(C)C2
- (2E,6E)-farnesyl diphosphate (MNXM1363833; chebi:175763), C15H25O7P2, charge -3, SMILES CC(C)=CCC/C(C)=C/CC/C(C)=C/COP(=O)([O-])OP(=O)([O-])[O-]

The same reaction in each source database:
- KEGG: trans,trans-Farnesyl diphosphate <=> (3S)-(+)-Asterisca-2(9),6-diene + Diphosphate
- MetaCyc: (2E,6E)-farnesyl diphosphate => (3S)-(+)-asterisca-2(9),6-diene + diphosphate
- Rhea: (2E,6E)-farnesyl diphosphate = (3S)-(+)-asterisca-2(9),6-diene + diphosphate
- ModelSEED: Farnesyldiphosphate = PPi + H+ + (3S)-(+)-asterisca-2(9),6-diene

Names: (2E,6E)-farnesyl-diphosphate diphosphate-lyase [cyclizing, (3S)-(+)-asterisca-2(9),6-diene-forming]; (3S)-(+)-asterisca-2(9),6-diene synthase
EC numbers: 4.2.3.161 ((3S)-(+)-asterisca-2(9),6-diene synthase)
Source identifiers: KEGG R11826, MetaCyc RXN-18788, Rhea 53632, ModelSEED rxn47170
MetaNetX MNXR170105
